YPC1 (SGD:S000000387)
Organism: Saccharomyces cerevisiae S288C
Type: Gene Ontology causal activity model

Annotated activities:
- YPC1 has N-acylsphingosine amidohydrolase activity [mutant phenotype: PMID 10900202]
- YPC1 acts in ceramide biosynthetic process [genetic interaction: PMID 11694577]
- YPC1 acts in ceramide catabolic process [mutant phenotype: PMID 10702247]
- YPC1 has sphingosine N-acyltransferase activity [genetic interaction: PMID 11694577]
Other statements:
- YPC1 (located in cortical endoplasmic reticulum) [direct assay: PMID 24866405]
- YPC1 (located in endoplasmic reticulum) [high throughput direct assay: PMID 26928762]